Relations of Homo sapiens CDR1 in Comparative Toxicogenomics Database, through Pathway Commons
Pathway Commons computed the links between genes from records about chemicals. Many just mean that two genes share a chemical or a treatment in the cited papers.

CDR1 is affected by 3,3',5,5'-tetrabromobisphenol A [PMID 33476716]; CGP 52608 [PMID 28238834]; Lactic Acid [PMID 30851411]; N-methyl-4-phenylpyridinium [PMID 24810058]; Zinc deficiency [PMID 16870260]; benzo[a]pyrene [PMID 22316170, 27901495]; cadmium atom [PMID 24376830]; cadmium sulfate [PMID 12064557]; cannabidiol [PMID 27918106]; paracetamol [PMID 26690555]; sodium arsenite [PMID 22714537]; sunitinib [PMID 31533062]; valproic acid [PMID 29154799]; zinc dichloride [PMID 16870260].
CDR1 is in a complex with RORA.